translation initiation factor 3 subunit E
KEGG ortholog K03250
Symbol: EIF3E, INT6

Pathways
  Hepatitis C (map05160)

Functional classification
  KEGG Orthology (KO) > Brite Hierarchies > Protein families: genetic information processing > Translation factors
  KEGG Orthology (KO) > Brite Hierarchies > Protein families: genetic information processing > Proteasome
  KEGG Orthology (KO) > Brite Hierarchies > Protein families: signaling and cellular processes > Exosome
  Translation factors > Eukaryotic type > Initiation factors > eIF-3
  Proteasome > Eukaryotic proteasome > Assembling factors > Other assembling factors
  Exosome > Exosomal proteins > Exosomal proteins of haemopoietic cells  (B-cell, T-cell, DC-cell, reticulocyte, and mast cell)

Genes in model organisms
  Homo sapiens (human): EIF3E
  Mus musculus (house mouse): Eif3e
  Drosophila melanogaster (fruit fly): eIF3e
  Caenorhabditis elegans (nematode): eif-3.E
  Arabidopsis thaliana (thale cress): EIF3E
  Rattus norvegicus (rat): Eif3el1, Eif3e
  Danio rerio (zebrafish): eif3ea, eif3eb
  Schizosaccharomyces pombe (fission yeast): int6
  Oryza sativa japonica (Japanese rice): 4342489, 4342741, 4343324

Cross-references
  GO: 0003743

References
  Buchsbaum S et al. Human INT6 interacts with MCM7 and regulates its stability during S phase of the cell cycle. Oncogene 26:5132-44 (2007) doi:10.1038/sj.onc.1210314
  Asano K et al. The translation initiation factor eIF3-p48 subunit is encoded by int-6, a site of frequent integration by the mouse mammary tumor virus genome. J Biol Chem 272:23477-80 (1997) PMID:9295280
